SynGO synapse annotation of Camk2b
Organism: Rattus norvegicus
Type: Gene Ontology causal activity model
Rationale: The paper characterizes the localization of Calcium /Calmodulin kinase II beta and alpha in isolated post-synaptic density fractions. Figure 8 presents a quantification of the immunogold labeling as a function of age. Substantial labeling densities are present for both isoforms. Table 2 presents the summary of the immunogold labeling quantifications. Figure 1 presents the antibodies used. For all experiments, a negative control was made in the absence of primary antibody. The small amount of non-specific labeling was quantified and subtracted as background. Figure S1 presents western blots for each of the antibodies. A single band is seen for the CaMKII alpha and beta, however, the blots are cropped so specificity evaluation is difficult. 19/8/2017 Pim - The isolated also contain NMDAR subunits so in ference to the cytoplasmic part of the PSD is not valid.. Experimental description: Subcellular fractions enriched in postsynaptic densities were obtained from rat brains by using a slightly modified version of the protocol developed by Cohen et al. (1977).
Gene products: Camk2b

Annotated activities:
1. activity of Camk2b [cell fractionation, electron microscopy, immunodetection assay: PMID 20878786]
   occurs in: postsynaptic density (part of forebrain) [PMID 20878786]